SH3BP5 (Homo sapiens): relations recorded in Comparative Toxicogenomics Database
Gene-to-gene relations here were derived automatically, often by joining two papers through a shared chemical. They need not mean that one gene acts on the other.

SH3BP5 has its expression controlled by BMP4 [PMID 34480604]; EGF [PMID 34480604]; FGF1 [PMID 34480604]; FGF2 [PMID 34480604]; FGF9 [PMID 34480604]; HGF [PMID 34480604]; INHBA [PMID 34480604]; INS [PMID 28628672]; NOG [PMID 27188386]; WNT3A [PMID 34480604].
SH3BP5 is affected by 17beta-estradiol [PMID 20106945]; 2-palmitoylglycerol [PMID 37199045]; 3-isobutyl-1-methyl-7H-xanthine [PMID 28628672]; 8-Br-cAMP [PMID 22079614]; Bardoxolone methyl [PMID 34480604]; CHIR 99021 [PMID 34480604]; L-ascorbic acid [PMID 34480604]; L-ascorbic acid 2-phosphate [PMID 34480604]; N-Nitrosopyrrolidine [PMID 32234424]; Resveratrol [PMID 23557933]; XAV939 [PMID 34480604]; aflatoxin B1 [PMID 20106945, 32234424]; all-trans-retinoic acid [PMID 21934132, 23830798]; arotinoid acid [PMID 34480604]; benzo[a]pyrene [PMID 27901495, 32234424]; benzo[a]pyrene diol epoxide I [PMID 20018196]; benzo[e]pyrene [PMID 30157460]; bisphenol F [PMID 28628672]; butanal [PMID 26079696]; carbamazepine [PMID 25979313]; cobalt dichloride [PMID 19376846]; cortisol [PMID 34480604]; cyclosporin A [PMID 20106945, 27989131]; dexamethasone [PMID 28628672]; diethyl maleate [PMID 33545341, 34480604].
SH3BP5 is affected by disodium selenite [PMID 18175754]; dorsomorphin [PMID 27188386]; indometacin [PMID 28628672]; methapyrilene [PMID 30157460]; paracetamol [PMID 21420995, 25704631, 27761495, 29067470, 30723492]; perfluorononanoic acid [PMID 32588087]; phenobarbital [PMID 19159669, 23091169]; phenylmercury acetate [PMID 26272509, 27188386]; sodium arsenite [PMID 34032870]; urethane [PMID 28818685]; valproic acid [PMID 19101580, 23179753, 25979313, 27188386, 29154799].